Organism: Pseudothermotoga lettingae (strain ATCC BAA-301 / DSM 14385 / NBRC 107922 / TMO) (Thermotoga lettingae)

Sub-pathway: S-adenosyl-L-methionine from L-methionine
Step 1 of 1: S-adenosylmethionine synthase, gene metK (Tlet_0786), UniProt A8F5B8, EC 2.5.1.6
  L-methionine + ATP + H2O = S-adenosyl-L-methionine + phosphate + diphosphate [RHEA:21080]
  Cofactors: Mg(2+), K(+)
  Location: Cytoplasm
  Evidence for the pathway: by sequence model

Pathway: S-adenosyl-L-methionine biosynthesis (amino-acid biosynthesis) in Pseudothermotoga lettingae (strain ATCC BAA-301 / DSM 14385 / NBRC 107922 / TMO) (Thermotoga lettingae).
